Pathway figure: Vinigrol Tricyclic Scaffold Biosynthesis Employs an Atypical Terpene Cyclase and a Multipotent Cyclization Cascade
Paper: Vinigrol Tricyclic
Scaffold Biosynthesis Employs an
Atypical Terpene Cyclase and a Multipotent Cyclization Cascade. Kento Tsukada, et al. J Am Chem Soc. 2025 Nov 27;147(49). PMC12703729, F8

Caption: Energy diagrams of the cyclization pathways to 2 and 8
